Cldn34c5 (MGI:MGI:3646000)
Organism: Mus musculus
Type: Gene Ontology causal activity model

Annotated activities:
- Cldn34c5 has no recorded molecular function [no data found: GO_REF:0000015]
- Cldn34c5 has no recorded biological process [no data found: GO_REF:0000015]
Other statements:
- Cldn34c5 (located in mitochondrion) [high throughput direct assay: PMID 18614015]